Organism: Homo sapiens
Source: CollecTRI
Content: signed transcription factor to target gene interactions collected from curated and text-mined resources

Activated targets (2):
- CCN3 (cellular communication network factor 3): TRRUST; PMID 11502835
- DIABLO (diablo IAP-binding mitochondrial protein): TFactS; PMID 18660514

Repressed targets (4):
- BCL2 (BCL2 apoptosis regulator): TRRUST; PMID 11912153, 9989812
- VIM (vimentin): GOA; PMID 25472717
- CEBPB (CCAAT enhancer binding protein beta): GOA; PMID 25472717
- CDH2 (cadherin 2): GOA; PMID 25472717

Transcription factor: PAWR (pro-apoptotic WT1 regulator)
